Possible Mus musculus genes, matched automatically to the figure's text: cma, Atg7, Atg5

Caption: Types of autophagy in mammalian cells. Three types of autophagy have been described in mammalian cells, macroautophagy, an in-bulk degradative pathway that requires the de novo synthesis of a limiting membrane for sequestration and delivery of cargo to the lysosome. Microautophagy involves engulfment of cytosolic material by the lysosomal membrane itself. Chaperone-mediated autophagy targets specific proteins containing the recognition template, KFERQ motif to lysosomal membrane-associated translocation complex, LAMP-2A, for substrate internalization and degradation
Paper: Autophagy and Regulation of Lipid Metabolism. Rajat Singh. Results Probl Cell Differ. ;52:35-46. PMC4052896, F1
Pathway figure: Types of autophagy in mammalian cells
